L-lysine biosynthesis via DAP pathway in Bacillus velezensis (strain DSM 23117 / BGSC 10A6 / LMG 26770 / FZB42) (Bacillus amyloliquefaciens subsp. plantarum)

Class: Amino-acid biosynthesis

Sub-pathway: (S)-tetrahydrodipicolinate from L-aspartate
Step 3 of 4: 4-hydroxy-tetrahydrodipicolinate synthase, gene dapA (RBAM_016610), UniProt A7Z4U8, EC 4.3.3.7
  L-aspartate 4-semialdehyde + pyruvate = (2S,4S)-4-hydroxy-2,3,4,5-tetrahydrodipicolinate + H2O + H(+) [RHEA:34171]
  Location: Cytoplasm
  Evidence for the pathway: by sequence model
Step 4 of 4: 4-hydroxy-tetrahydrodipicolinate reductase, gene dapB (RBAM_020640), UniProt A7Z600, EC 1.17.1.8
  (S)-2,3,4,5-tetrahydrodipicolinate + NAD(+) + H2O = (2S,4S)-4-hydroxy-2,3,4,5-tetrahydrodipicolinate + NADH + H(+) [RHEA:35323]
  (S)-2,3,4,5-tetrahydrodipicolinate + NADP(+) + H2O = (2S,4S)-4-hydroxy-2,3,4,5-tetrahydrodipicolinate + NADPH + H(+) [RHEA:35331]
  Location: Cytoplasm
  Evidence for the pathway: by sequence model

Sub-pathway: LL-2,6-diaminopimelate from (S)-tetrahydrodipicolinate (acetylase route)
Step 1 of 3: 2,3,4,5-tetrahydropyridine-2,6-dicarboxylate N-acetyltransferase, gene dapH (RBAM_013950), UniProt A7Z432, EC 2.3.1.89
  (S)-2,3,4,5-tetrahydrodipicolinate + acetyl-CoA + H2O = L-2-acetamido-6-oxoheptanedioate + CoA [RHEA:13085]
  Evidence for the pathway: by sequence model
Step 3 of 3: N-acetyldiaminopimelate deacetylase, gene RBAM_013960, UniProt A7Z433, EC 3.5.1.47
  N-acetyl-(2S,6S)-2,6-diaminopimelate + H2O = (2S,6S)-2,6-diaminopimelate + acetate [RHEA:20405]
  Function: Catalyzes the conversion of N-acetyl-diaminopimelate to diaminopimelate and acetate.
  Evidence for the pathway: by sequence model

Sub-pathway: DL-2,6-diaminopimelate from LL-2,6-diaminopimelate
Step 1 of 1: Diaminopimelate epimerase, gene dapF (RBAM_029280), UniProt A7Z8D3, EC 5.1.1.7
  (2S,6S)-2,6-diaminopimelate = meso-2,6-diaminopimelate [RHEA:15393]
  Location: Cytoplasm
  Evidence for the pathway: by sequence model
